Relations of Homo sapiens DEGS2 in Comparative Toxicogenomics Database, through Pathway Commons

DEGS2 is affected by 17beta-estradiol [PMID 23019147]; 2,3,7,8-tetrachlorodibenzodioxine [PMID 23152189, 28238261, 33387578]; Lactic Acid [PMID 30851411]; N(alpha)-methyl-L-tryptophan [PMID 31054353]; Resveratrol [PMID 23557933]; benzo[a]pyrene [PMID 22316170, 27901495]; bisphenol A [PMID 23019147]; genistein [PMID 23019147]; paracetamol [PMID 22230336].